Organism: Streptococcus agalactiae serotype III (strain NEM316)

Member: Glycerol-3-phosphate dehydrogenase [NAD(P)+], gene gpsA (gbs0442), UniProt Q8E6W6, EC 1.1.1.94
  dihydroxyacetone phosphate + NADH + H(+) => sn-glycerol 3-phosphate + NAD(+) [RHEA:11092]
  dihydroxyacetone phosphate + NADPH + H(+) => sn-glycerol 3-phosphate + NADP(+) [RHEA:11096]
  Location: Cytoplasm
  Function: Catalyzes the reduction of the glycolytic intermediate dihydroxyacetone phosphate (DHAP) to sn-glycerol 3-phosphate (G3P), the key precursor for phospholipid synthesis.
  Evidence for the pathway: by sequence model

Pathway: glycerophospholipid metabolism (membrane lipid metabolism) in Streptococcus agalactiae serotype III (strain NEM316).
